Organism: Homo sapiens

Regulation collected from pathway and interaction resources:
1. ATM (Serine-protein kinase ATM) acts on [this gene product] [NetworKIN, SPIKE; PMID 17570479, 17525332]
2. ATR (Serine/threonine-protein kinase ATR) activates [this gene product] [PhosphoSite, REACH, RLIMS-P, SIGNOR, Sparser, iPTMnet; PMID 26082189, 27940552]
3. AR (Androgen receptor) regulates transcription of [this gene product] [HTRIdb; PMID 20610535]
4. Phosphorylation at Thr826 by ATR [PhosphoSite, REACH, RLIMS-P, SIGNOR, Sparser; PMID 26082189, 27940552]

Intercellular roles and location: intracellular

Target: WDHD1
Identifier: O75717
Protein name: WD repeat and HMG-box DNA-binding protein 1